TAL1 (TAL bHLH transcription factor 1, erythroid differentiation factor)
Homo sapiens, HTRIdb

Content: experimentally verified transcription factor binding to human genes, grouped by technique and paper

Streptavidin Chromatin Immunoprecipitation, PMID 20028976 (31):
MTX1, PADI6, NOS1, PLCG1, C3AR1, CDH23, BRF1, FBN1, PLEKHO1, STRADA, CWC27, DSC3, PGAM5, NTNG2, SSH2, PPP3CA, ADCY3, NBAS, CHST11, RBFOX3, STXBP3, PTK2B, LARP4B, FCRL1, UBE2H,
MYO1E, CD7, TRAF3, ARVCF, USP34, MAP3K4
